# abscisate beta-glucosyltransferase
EC 2.4.1.263
Class: Transferases > Glycosyltransferases > Hexosyltransferases
Systematic name: UDP-alpha-D-glucose:abscisate beta-D-glucosyltransferase (configuration-inverting)
Also called: ABA-glucosyltransferase; ABA-GTase; AOG; UDP-D-glucose:abscisate beta-D-glucosyltransferase

Reaction
UDP-alpha-D-glucose + abscisate = UDP + beta-D-glucopyranosyl abscisate

Reactions in KEGG
Abscisate + UDP-glucose <=> Abscisic acid glucose ester + UDP (R07575)

Substrates
UDP-alpha-D-glucose; abscisate

Products
UDP; beta-D-glucopyranosyl abscisate

Pathways
Carotenoid biosynthesis (map00906)
Metabolic pathways (map01100)
Biosynthesis of secondary metabolites (map01110)

Comment
The enzyme acts better on (S)-2-trans-abscisate than the natural (S)-2-cis isomer, abscisate, or its enantiomer, the (R)-2-cis isomer.

Orthologs
abscisate beta-glucosyltransferase (AOG, K14595)

History
EC 2.4.1.263 created 2011

References
Xu ZJ et al. Cloning and characterization of the abscisic acid-specific glucosyltransferase gene from adzuki bean seedlings. Plant Physiol 129:1285-95 (2002) PMID:12114582
